Ortholog: Rab guanine nucleotide exchange factor SEC2
KEGG ortholog K19940
Symbol: SEC2

Functional classification:
* KEGG Orthology (KO) > Brite Hierarchies > Protein families: genetic information processing > Membrane trafficking
* Membrane trafficking > Exocytosis > Small GTPases and associated proteins > Rab associated proteins

Genes in model organisms:
* Saccharomyces cerevisiae (budding yeast): SEC2
* Schizosaccharomyces pombe (fission yeast): sec2

Cross-references:
* COG: COG1196
* GO: 0005085

References:
* Walch-Solimena C et al. Sec2p mediates nucleotide exchange on Sec4p and is involved in polarized delivery of post-Golgi vesicles. J Cell Biol 137:1495-509 (1997) PMID:9199166
